A drug group

Name of this drug group: Zalunfiban
KEGG drug group DG03167

Members
  D12051  Zalunfiban (USAN)
  D12163  Zalunfiban acetate (USAN)
